KRT27: pathway-derived functional interactions
Reactome functional interaction network. Organism: Homo sapiens.

KRT27 is functionally linked, without direction, to [same complex, shared input] KRT1, KRT2, KRT3, KRT4, KRT5, KRT6A, KRT6B, KRT6C, KRT7, KRT71, KRT72, KRT73, KRT74, KRT75, KRT76, KRT77, KRT78, KRT79, KRT8, KRT80, KRT81, KRT82, KRT83, KRT84, KRT85, KRT86.